L-tryptophan biosynthesis in Francisella philomiragia subsp. philomiragia (strain ATCC 25017 / CCUG 19701 / FSC 153 / O#319-036)

Class: Amino-acid biosynthesis

Sub-pathway: L-tryptophan from chorismate
Step 2 of 5: Anthranilate phosphoribosyltransferase, gene trpD (Fphi_0837), UniProt B0TWF2, EC 2.4.2.18
  N-(5-phospho-beta-D-ribosyl)anthranilate + diphosphate = 5-phospho-alpha-D-ribose 1-diphosphate + anthranilate [RHEA:11768]
  Cofactors: Mg(2+)
  Evidence for the pathway: by sequence model
Step 5 of 5: Tryptophan synthase beta chain, gene trpB (Fphi_0868), UniProt B0TWI3, EC 4.2.1.20
  (1S,2R)-1-C-(indol-3-yl)glycerol 3-phosphate + L-serine = D-glyceraldehyde 3-phosphate + L-tryptophan + H2O [RHEA:10532]
  Cofactors: pyridoxal 5'-phosphate
  Evidence for the pathway: by sequence model
